NAD(+) biosynthesis in Roseobacter denitrificans (strain ATCC 33942 / OCh 114) (Erythrobacter sp. (strain OCh 114)) (Roseobacter denitrificans)

Class: Cofactor biosynthesis

Sub-pathway: deamido-NAD(+) from nicotinate D-ribonucleotide
Step 1 of 1: Probable nicotinate-nucleotide adenylyltransferase, gene nadD (RD1_1243), UniProt Q16AV3, EC 2.7.7.18
  nicotinate beta-D-ribonucleotide + ATP + H(+) = deamido-NAD(+) + diphosphate [RHEA:22860]
  Function: Catalyzes the reversible adenylation of nicotinate mononucleotide (NaMN) to nicotinic acid adenine dinucleotide (NaAD).
  Evidence for the pathway: by sequence model
